RHEA:51152: formylglycine-generating enzyme

Enzyme classification: EC 1.8.3.7, formylglycine-generating enzyme
Equation: L-cysteinyl-[sulfatase] + 2 a thiol + O2 = an organic disulfide + 3-oxo-L-alanyl-[sulfatase] + hydrogen sulfide + H2O + H(+)
Left side:
- L-cysteinyl-[sulfatase]: GENERIC:12900; reactive part L-cysteine residue (CHEBI:29950)
- O2 [dioxygen]: CHEBI:15379; formula O2, charge 0; SMILES O=O
- 2 x a thiol [thiol]: CHEBI:29256; formula HSR, charge 0; SMILES *S
Right side:
- an organic disulfide [organic disulfide]: CHEBI:35489; formula S2R2, charge 0; SMILES [1*]SS[2*]
- 3-oxo-L-alanyl-[sulfatase]: GENERIC:12901; reactive part L-3-oxoalanine residue (CHEBI:85621)
- hydrogen sulfide [hydrosulfide]: CHEBI:29919; formula HS, charge -1; SMILES [SH-]
- H2O [water]: CHEBI:15377; formula H2O, charge 0; SMILES O
- H(+) [hydron]: CHEBI:15378; formula H, charge 1; SMILES [H+]
Reaction SMILES (left to right): *N[C@@H](CS)C(*)=O.*S.*S.O=O>>[1*]SS[2*].*N[C@H](C(*)=O)C([H])=O.[H][S-].[H]O[H].[H+]
Status: approved, chemically balanced.
Gene Ontology function: GO:0120147 formylglycine-generating oxidase activity
Cross-references: MetaCyc RXN-16226
Comment: The exact nature of the thiol involved is still not clear - L-dithiothreitol and cysteamine are the most efficiently used thiols in vitro. Glutathione also acts in vitro, but it is not known whether it is used in vivo.

Enzymes curated in Swiss-Prot (6 proteins, 6 organisms):
- Homo sapiens (Human): SUMF1, Formylglycine-generating enzyme (Q8NBK3; experimental; PMID:15657036, PMID:25931126)
- Streptomyces coelicolor (strain ATCC BAA-471 / A3(2) / M145): SCO7548, Formylglycine-generating enzyme (Q9F3C7; experimental; PMID:25931126)
- Thermomonospora curvata (strain ATCC 19995 / DSM 43183 / JCM 3096 / KCTC 9072 / NBRC 15933 / NCIMB 10081 / Henssen B9): Tcur_4811, Formylglycine-generating enzyme (D1A7C3; experimental; PMID:26403223, PMID:27862795)
- Bos taurus (Bovine): SUMF1, Formylglycine-generating enzyme (Q0P5L5; by similarity)
- Mus musculus (Mouse): Sumf1, Formylglycine-generating enzyme (Q8R0F3; by similarity)
- Mycobacterium tuberculosis (strain ATCC 25618 / H37Rv): Rv0712, Formylglycine-generating enzyme (I6Y8I5; by similarity)

Literature: PMID:15657036, PMID:9342345, PMID:26403223, PMID:27862795, PMID:28544744, PMID:18390551, PMID:16368756, PMID:9748219, PMID:25931126
